Thiopurines metabolic pathway
Update on pathogenesis and predictors of response of therapeutic strategies used in inflammatory bowel disease. Emilio G Quetglas, et al. World J Gastroenterol. 2015 Nov 28;21(44):12519-12543. PMC4658608, F4

Thiopurines metabolic pathway. XO: Xanthin oxidase; 6-TU: 6-thiouracil; TPMT: Thiopurine methyltransferase; HPRT: Hypoxanthine phosporybosil transferase; 6-MMP: 6-methyl mercaptopurine; 6-TIMP: 6-thiosine 5’ monophosphate; 6-MMPR: 6-methyl mercaptopurine ribonucleotide; IMPD: Inosine monophosphate dehydrogenase; 6-TXMP: 6-Thioxanthosine monophosphate; GMPS: Guanosine monophosphate synthetase; 6-TGN: 6-thioguanine nucleotide; 6-TG: 6-thioguanine; 6-TGDP: 6-thioguanine diphosphate; 6-TGTP: 6-thioguanine triphosphate.

Possible Homo sapiens genes, matched automatically to the figure's text: TPMT, HPRT1, GMPS, RAC1
